L-histidine biosynthesis in Aliarcobacter butzleri (strain RM4018) (Arcobacter butzleri)

Class: Amino-acid biosynthesis

Sub-pathway: L-histidine from 5-phospho-alpha-D-ribose 1-diphosphate
Step 4 of 9: 1-(5-phosphoribosyl)-5-[(5-phosphoribosylamino)methylideneamino] imidazole-4-carboxamide isomerase, gene hisA (Abu_0473), UniProt A8ES24, EC 5.3.1.16
  1-(5-phospho-beta-D-ribosyl)-5-[(5-phospho-beta-D-ribosylamino)methylideneamino]imidazole-4-carboxamide = 5-[(5-phospho-1-deoxy-D-ribulos-1-ylimino)methylamino]-1-(5-phospho-beta-D-ribosyl)imidazole-4-carboxamide [RHEA:15469]
  Location: Cytoplasm
  Evidence for the pathway: by sequence model
Step 5 of 9: Imidazole glycerol phosphate synthase subunit HisF, gene hisF (Abu_0054), UniProt A8EQW5, EC 4.3.2.10
  5-[(5-phospho-1-deoxy-D-ribulos-1-ylimino)methylamino]-1-(5-phospho-beta-D-ribosyl)imidazole-4-carboxamide + L-glutamine = D-erythro-1-(imidazol-4-yl)glycerol 3-phosphate + 5-amino-1-(5-phospho-beta-D-ribosyl)imidazole-4-carboxamide + L-glutamate + H(+) [RHEA:24793]
  Location: Cytoplasm
  Function: IGPS catalyzes the conversion of PRFAR and glutamine to IGP, AICAR and glutamate. The HisF subunit catalyzes the cyclization activity that produces IGP and AICAR from PRFAR using the ammonia provided by the HisH subunit.
  Evidence for the pathway: by sequence model
Step 6 of 9: Imidazoleglycerol-phosphate dehydratase, gene hisB (Abu_0977), UniProt A8ETG3, EC 4.2.1.19
  D-erythro-1-(imidazol-4-yl)glycerol 3-phosphate = 3-(imidazol-4-yl)-2-oxopropyl phosphate + H2O [RHEA:11040]
  Location: Cytoplasm
  Evidence for the pathway: by sequence model
Step 7 of 9: Histidinol-phosphate aminotransferase, gene hisC (Abu_2138), UniProt A8EWM9, EC 2.6.1.9
  L-histidinol phosphate + 2-oxoglutarate = 3-(imidazol-4-yl)-2-oxopropyl phosphate + L-glutamate [RHEA:23744]
  Cofactors: pyridoxal 5'-phosphate
  Evidence for the pathway: by sequence model
